Smooth muscle dystroglycan complex
Oryctolagus cuniculus, CORUM

The authors demonstrate that the presence of the sarcoglycans and sarcospan in lung reflects association with dystroglycan in the smooth muscle within lung, and they show that epithelial dystroglycan is not associated with any of the known sarcoglycans and can be separated from the smooth muscle dystroglycan complex.

Functions: smooth muscle contraction; smooth muscle tissue development; plasma membrane
Disease: DAG1, SGCB, SGCG and SGCD are involved in muscular dystrophy (Duchenne muscular dystrophy DMD, the milder Becker muscular dystrophy BMD) and cardiomyopathy (PMID:15117830).
Cell line: lung
Purification: cosedimentation through density gradients
Reference: PMID 10473626

Subunits (7):
- SGCB (sarcoglycan beta): Beta-sarcoglycan
- SGCE (sarcoglycan epsilon): Sarcoglycan epsilon
- SSPN (sarcospan): Sarcospan
- SGCD (sarcoglycan delta): Sarcoglycan delta
- UTRN (utrophin): Utrophin
- DAG1 (dystroglycan 1): Dystroglycan
- SGCG (sarcoglycan gamma): Gamma-sarcoglycan
